# manR regulon

Organism: Bacillus subtilis 168
Source: SubtiWiki

transcriptional activator, PRD-type

Activated targets (4):
Operon manP-manA-yjdF
  - manP (BSU_12010), mannose-specific PTS, EIIBCA
  - manA (BSU_12020), mannose-6-phosphate isomerase
  - yjdF (BSU_12030), unknown
- manR (BSU_12000), transcriptional activator, PRD-type

Regulator gene: transcriptional DNA-binding activator
Function: regulation of mannose utilization
Locus: BSU_12000
